Organism: Bos taurus
Type: enzyme
EC: 3.6.1.52, 3.6.1.61, 3.6.1.10, 3.6.1.62, 3.6.1.59
General function: Replication, recombination and repair
Specific function: Cleaves a beta-phosphate from the diphosphate groups in PP-InsP5 (diphosphoinositol pentakisphosphate) and [PP]2-InsP4 (bisdiphosphoinositol tetrakisphosphate), suggesting that it may play a role in signal transduction. InsP6 (inositol hexakisphophate) is not a substrate. Also able to catalyze the hydrolysis of dinucleoside oligophosphates, with Ap6A and Ap5A being the preferred substrates. The major reaction products are ADP and p4a from Ap6A and ADP and ATP from Ap5A. Also able to hydrolyze 5-phosphoribose 1-diphosphate (By similarity).

## Reactions
5-Diphosphoinositol pentakisphosphate + Water = Myo-inositol hexakisphosphate + Hydrogen phosphate

## Associated metabolites
Myoinositol; Magnesium; Fluorine

## Pathways
Inositol Phosphate Metabolism (SMP0087256)

Protein: Diphosphoinositol polyphosphate phosphohydrolase 1 (gene NUDT3, UniProt A2VE79, BMDBP00500)